DDX6
Organism: Homo sapiens

Complexes listed under this subunit:
DDX6 x2 [PDB; PDB:1vec, PDB:4ct5]
DDX6 x2, EDC3 x2 [PDB; PDB:2wax, PDB:2way, PDB:6s8s]
Decapping complex: DDX6, EDC4, DCP2, EDC3, DCP1A [CORUM, Compleat; PMID 16364915]
4EHP-GIGYF2 co-translational mRNA decay complex, DDX6 variant: EIF4E2, DDX6, GIGYF2 [ComplexPortal; PMID 14755292, 33053355, 28698298]
4EHP-GIGYF1 co-translational mRNA decay complex, DDX6 variant: EIF4E2, GIGYF1, DDX6 [ComplexPortal; PMID 14755292, 33053355, 28698298; PDB:5nvk]